Inositol 1,4,5-Trisphosphate
Bos taurus, Comparative Toxicogenomics Database, MeSH D015544

Effects on cell and tissue processes:
- [DDT results in increased negative regulation of inositol trisphosphate biosynthetic process] which results in decreased abundance of Inositol 1,4,5-Trisphosphate, in Cervix Uteri, Myometrium (PMID 34343560)
- [Malathion results in increased negative regulation of inositol trisphosphate biosynthetic process] which results in decreased abundance of Inositol 1,4,5-Trisphosphate, in Cervix Uteri, Myometrium (PMID 34343560)
